Left side:
- (3S)-3-hydroxybutanoyl-CoA [(S)-3-hydroxybutanoyl-CoA(4−)]: CHEBI:57316; formula C25H38N7O18P3S, charge -4; SMILES C[C@H](O)CC(=O)SCCNC(=O)CCNC(=O)[C@H](O)C(C)(C)COP(=O)([O-])OP(=O)([O-])OC[C@H]1O[C@@H](n2cnc3c(N)ncnc32)[C@H](O)[C@@H]1OP(=O)([O-])[O-]
- H2O [water]: CHEBI:15377; formula H2O, charge 0; SMILES O
Right side:
- (S)-3-hydroxybutanoate [(S)-3-hydroxybutyrate]: CHEBI:11047; formula C4H7O3, charge -1; SMILES C[C@H](O)CC(=O)[O-]
- CoA [coenzyme A(4−)]: CHEBI:57287; formula C21H32N7O16P3S, charge -4; SMILES CC(C)(COP(=O)([O-])OP(=O)([O-])OC[C@H]1O[C@@H](n2cnc3c(N)ncnc32)[C@H](O)[C@@H]1OP(=O)([O-])[O-])[C@@H](O)C(=O)NCCC(=O)NCCS
- H(+) [hydron]: CHEBI:15378; formula H, charge 1; SMILES [H+]
Reaction SMILES (left to right): C[C@H](O)CC(=O)SCCNC(=O)CCNC(=O)[C@H](O)C(C)(C)COP(=O)([O-])OP(=O)([O-])OC[C@H]1O[C@@H](N2C=NC3=C2N=CN=C3N)[C@H](O)[C@@H]1OP(=O)([O-])[O-].[H]O[H]>>C[C@H](O)CC(=O)[O-].CC(C)(COP(=O)([O-])OP(=O)([O-])OC[C@H]1O[C@@H](N2C=NC3=C2N=CN=C3N)[C@H](O)[C@@H]1OP(=O)([O-])[O-])[C@@H](O)C(=O)NCCC(=O)NCCS.[H+]
Status: approved, chemically balanced.

Enzymes curated in Swiss-Prot (2 proteins, 2 organisms):
- Escherichia coli (strain K12): tesB, Acyl-CoA thioesterase 2 (P0AGG2; physiological direction left-to-right; experimental; PMID:19304817)
- Escherichia coli O157:H7: tesB, Acyl-CoA thioesterase 2 (P0AGG3; physiological direction left-to-right; by similarity)

Literature: PMID:19304817

These participants make up RHEA:65208: (3S)-3-hydroxybutanoyl-CoA + H2O = (S)-3-hydroxybutanoate + CoA + H(+)
Gene Ontology function: GO:0141126 short-chain fatty acyl-CoA hydrolase activity
Cross-references: EcoCyc RXN-14251; MetaCyc RXN-14251
Specific form of: a short-chain fatty acyl-CoA + H2O = a short-chain fatty acid + CoA + H(+) (RHEA:68180)
